Androgen receptor antagonism leads to delayed preputial separation via reduced fibroblast growth factor in genital-tubercle tissues
Adverse outcome pathway 619, AOP-Wiki. Short name: AR agonism leads to delayed PPS via reduced FGF expression

Abstract:
This AOP describes how antagonism of the androgen receptor (AR) during genital tubercle (GT) development reduces AR-dependent nuclear transcriptional activity, thereby suppressing FGF10/FGFR2-IIIb signaling in genital tissues, disrupting preputial epithelial morphogenesis, and ultimately causing failed or delayed male preputial separation (PPS). The pathway is built on strong developmental genetics and toxicology evidence from rodent systems, particularly ex vivo mouse GT culture and in vivo rat anti-androgen studies. In mouse GT culture, flutamide caused dose-dependent downregulation of Fgfr2-IIIb and Fgf10, and DHT rescued the Fgfr2-IIIb and morphologic effects, indicating that the upstream AR event is causally linked to downstream FGF signaling in GT tissues (Petiot et al., 2005). Genetic evidence shows that Fgfr2-IIIb and Fgf10 are required for normal urethral epithelium maintenance and ventral prepuce development; loss of this signaling causes severe hypospadias-like malformations and failure of epithelial maturation (Petiot et al., 2005; Revest et al., 2001). Rodent developmental anti-androgen studies demonstrate that disruption of androgen signaling during the masculinization programming window delays PPS and induces persistent genital malformations, supporting the biological and regulatory relevance of the terminal adverse outcome (Mylchreest et al., 1999; Welsh et al., 2008; Sinclair et al., 2017). Gaps remain in the direct chromatin-level demonstration of AR regulation of Fgfr2 in GT tissue and in fully quantifying how specific morphogenetic lesions translate to PPS delay. Overall, the AOP has moderate-to-high confidence and is well suited for developmental hazard identification, prioritization, and mechanistic interpretation of anti-androgenic chemicals.
Master prompt

Events in order:
1. Molecular initiating event: Antagonism, Androgen receptor [molecular level]
2. Key event: Androgen receptor nuclear transcriptional activity in genital-tubercle tissues, reduced [cellular level]
3. Key event: Fibroblast growth factor 10, fibroblast growth factor receptor 2 isoform IIIb signaling in genital tissue, reduced [cellular level]
4. Key event: Preputial epithelial morphogenesis, disrupted [cellular level]
5. Adverse outcome: Male preputial separation, failed/delayed [tissue level]

Causal links:
- Antagonism, Androgen receptor -> Androgen receptor nuclear transcriptional activity in genital-tubercle tissues, reduced (adjacent, evidence high, quantitative understanding high)
- Androgen receptor nuclear transcriptional activity in genital-tubercle tissues, reduced -> Fibroblast growth factor 10, fibroblast growth factor receptor 2 isoform IIIb signaling in genital tissue, reduced (adjacent, evidence high, quantitative understanding moderate)
- Fibroblast growth factor 10, fibroblast growth factor receptor 2 isoform IIIb signaling in genital tissue, reduced -> Preputial epithelial morphogenesis, disrupted (adjacent, evidence high, quantitative understanding moderate)
- Preputial epithelial morphogenesis, disrupted -> Male preputial separation, failed/delayed (adjacent, evidence high, quantitative understanding low)

Prototypical stressors: Dibutyl phthalate (CAS 84-74-2); Flutamide (CAS 13311-84-7); Vinclozolin (CAS 50471-44-8); Procymidone (CAS 32809-16-8); Linuron (CAS 330-55-2)

Taxa (evidence): Mus musculus (high), Rattus norvegicus (high), Homo sapiens (moderate), rodentia (high)
Life stages: Embryo (high), Foetal (high), Fetal to Parturition (high), Development (high), Juvenile (high)
Sex: Male (high)

Background:
This AOP was as part of an Environmental Protection Agency effort to develop AOPs that establish scientifically supported causal linkages between alternative endpoints measured using new approach methodologies (NAMs) and guideline apical endpoints measured in Tier 1 and Tier 2 test guidelines (U.S. EPA, 2024) employed by the Endocrine Disruptor Screening Program (EDSP). A series of key events that represent significant, measurable, milestones connecting molecular initiation to apical endpoints indicative of adversity were identified based on scientific review articles and empirical studies. Additionally, scientific evidence supporting the causal relationships between each pair of key events was assembled through a combination of expert knowledge and AI-assisted literature search and synthesis. Specifically, a combination of Claude (Anthropic) using Sonnet 4.6, and EPA AI, using GPT5, was used to identify, retrieve, and summarize relevant primary and secondary literature, and to draft the initial content of this AOP page. Users of this AOP are advised that AI-assisted evidence assembly may introduce selection bias or gaps in coverage that differ from a fully systematic human-conducted review, and independent verification of the evidence base is encouraged. A copy of the initial prompt is attached at the bottom of the Abstract section of this AOP.

Development strategy:
The scope of the aforementioned EPA project was to develop AOP(s) relevant to apical endpoints observed in the test guidelines, based on mechanisms consistent with empirical studies. The literature used to support this AOP and its constituent pages began with the test guidelines and followed to primary, secondary, and/or tertiary works concerning the relevant underlying biology. KE and KER page creation and re-use was determined using Handbook principles where page re-use was preferred.

Evidence for chemical initiation (Antagonism, Androgen receptor):
A large number of drugs and chemicals have been shown to antagonise the AR using various AR reporter gene assays. The AR is specifically targeted in AR-sensitive cancers, for example the use of the anti-androgenic drug flutamide in treating prostate cancer (Alapi & Fischer, 2006). Flutamide has also been used in several rodent in vivo studies showing anti-androgenic effects (feminization of male offspring) evident by e.g. short anogenital distance (AGD) in males (Foster & Harris, 2005; Hass et al, 2007; Kita et al, 2016). QSAR models can predict AR antagonism for a wide range of chemicals, many of which have shown in vitro antagonistic potential (Vinggaard et al, 2008).

Regulatory relevance (Male preputial separation, failed/delayed):
A delay or failure in preputial separation represents an apical endpoint in standard developmental and reproductive toxicity tests which are used for hazard identification, risk assessment, and regulatory decision-making, especially as it relates to chemicals with potential endocrine-disrupting activity.
International Regulatory Context
PPS is included in several OECD Test Guidelines that are adopted by OECD member countries as well as several non-OECD countries that adhere to Mutual Acceptance of Data (MAD) e.g., Argentina, Brazil, India).
- OECD Test No. 443 - Extended One-Generation Reproductive Toxicity Study (EOGRTS)
- OECD Test No. 416 - Two-Generation Reproductive Toxicity Study:
- Requires daily evaluation of balano-preputial separation in male pups. It is used for comprehensive assessment of developmental and reproductive effects inclusive of endocrine disruption indicators.
OECD member countries and regions adhering to MAD use data on delayed PPS as a regulatory endpoint used for:
-
- Hazard identification and classification (e.g., under EU CLP No 1272/2008)
- Risk assessment supporting chemical registration/authorization decisions under REACH/ECHA.
United States Regulatory Context
- U.S. EPA Two-Generation Reproductive Toxicity Test Guideline (OPPTS 870.3800)
- PPS is an endpoint used for evaluation under Federal Insecticide, Fungicide, and Rodenticide Act (FIFRA) and Toxic Substances Control Act (TSCA) to detect effects on the integrity and performance of the reproductive system.
- EPA Endocrine Disruptor Screening Program (EDSP) Tier 1 and Tier 2
- Incorporates rodent pubertal assays (including male pubertal assay) that use age at preputial separation as a sensitive measure of disruption of androgen signaling.
- EDSP is integrated into the Federal Food, Drug, and Cosmetic Act (FFDCA) in section 408(p) and the Safe Drinking Water Act in Section 1457.
EPA uses these tests to screen, identify, and prioritize chemicals for potential endocrine activity and hazard. Regulatory decisions like restrictions, registrations, and risk mitigation occur under TSCA and FIFRA statutes.

Overall assessment:
Overall confidence in this AOP is moderate to high. Biological plausibility is high across all KERs, because the pathway follows well-established steroid receptor biology and canonical epithelial-mesenchymal FGF signaling during genital development (Gelmann, 2002; Itoh & Ornitz, 2011; Ohuchi et al., 2000; Quigley et al., 1995). Empirical support is also strong: the AR→FGF10/FGFR2-IIIb link is directly supported by flutamide/DHT rescue data in GT culture, the FGF signaling→morphogenesis link is strongly supported by loss-of-function mouse studies, and the final morphogenesis→PPS link is supported by rat developmental anti-androgen studies and histologic analyses of preputial fusion defects (Petiot et al., 2005; Revest et al., 2001; Gredler et al., 2015; Mylchreest et al., 1999; Sinclair et al., 2017).
The primary uncertainties are: (1) direct AR binding to the Fgfr2 regulatory region in GT tissue has not been experimentally confirmed; (2) Fgf10 regulation by AR may be indirect in GT tissue; and (3) some PPS studies do not measure preputial histology in the same animals, making the morphogenesis-to-PPS bridge partly inferential rather than directly observed (Petiot et al., 2005; Sinclair et al., 2017). These gaps do not undermine the overall pathway, but they do limit the precision of quantitative prediction.

Domain of applicability:
Taxonomic Applicability
The AOP is best supported in rodents, especially mouse and rat. Mouse ex vivo and genetic studies provide the strongest mechanistic support for the AR→FGF10/FGFR2-IIIb→preputial morphogenesis sequence, while rat developmental toxicology provides the clearest evidence for delayed PPS as the adverse outcome (Petiot et al., 2005; Harada et al., 2015; Gredler et al., 2015; Mylchreest et al., 1999; Sinclair et al., 2017). Human developmental and histologic studies support translational relevance but do not yet provide direct evidence for the full pathway (Kim et al., 2002; Beleza-Meireles et al., 2007; Carmichael et al., 2013; Haid et al., 2020).
Lifestage Applicability
The pathway is operative during embryonic and fetal external genital development, with the adverse outcome manifesting postnatally in juvenile males as delayed PPS. The critical androgen-sensitive window precedes or overlaps external genital morphogenesis and is distinct from the later postnatal timing of PPS scoring in rat toxicology studies (Mylchreest et al., 1999; Welsh et al., 2008; Seifert et al., 2008; Sinclair et al., 2017).
Sex Applicability
The molecular events can be detected in both sexes in organ culture, but the adverse outcome is male-specific because PPS is a male external genital endpoint. Accordingly, the AOP is most directly applicable to males, with upstream mechanistic relevance in mixed-sex developmental contexts (Petiot et al., 2005; Seifert et al., 2008).

Essentiality of the key events:
Event | Direct Evidence | Indirect Evidence | No experimental evidence | Contradictory experimental evidence
MIE: Antagonism, Androgen receptor | *** | ** | |
KE1: Androgen receptor nuclear transcriptional activity in genital-tubercle tissues, reduced | *** | * | |
KE2: Fibroblast growth factor 10, fibroblast growth factor receptor 2 isoform IIIb signaling in genital tissue, reduced | **** | | |
KE3: Preputial epithelial morphogenesis, disrupted | *** | ** | |
AO: Male preputial separation, failed/delayed | **** | | |
MIE: Antagonism, Androgen receptor
Direct evidence is strong because pharmacological AR antagonism with flutamide in GT organ culture suppresses downstream Fgfr2-IIIb/Fgf10 expression and can be rescued by DHT, demonstrating that antagonism of AR initiates the pathway (Petiot et al., 2005; Furutani et al., 2002). Indirect evidence also comes from developmental anti-androgen studies that reproduce the downstream phenotype in vivo (Mylchreest et al., 1999; Welsh et al., 2008; Sinclair et al., 2017).
KE1: Androgen receptor nuclear transcriptional activity in genital-tubercle tissues, reduced
Direct evidence is strong from flutamide-induced suppression of AR-dependent transcript expression in GT organ culture and DHT rescue of the response (Petiot et al., 2005). Indirect evidence includes in vivo anti-androgen studies that are consistent with reduced AR-driven developmental programs in the GT and downstream genital morphogenesis defects (Seifert et al., 2008; Mylchreest et al., 1999).
KE2: FGF10/FGFR2-IIIb signaling in genital tissue, reduced
Direct evidence is strong because Fgfr2-IIIb and Fgf10 are downregulated by flutamide in GT culture in a dose-dependent manner, and genetic loss of Fgfr2-IIIb or Fgf10 causes severe external genital defects and failure of urethral epithelial maturation (Petiot et al., 2005; Revest et al., 2001; Gredler et al., 2015).
KE3: Preputial epithelial morphogenesis, disrupted
Direct evidence is strong from mouse loss-of-function and tissue-specific FGF signaling studies showing abnormal urethral/preputial epithelial maturation and ventral prepuce closure defects when this pathway is impaired (Petiot et al., 2005; Gredler et al., 2015; Harada et al., 2015). Indirect evidence also comes from anti-androgen developmental studies in rats, which produce preputial/genital malformations consistent with disrupted morphogenesis before PPS is delayed (Yoshimura et al., 2004, 2005; Mylchreest et al., 1999).
AO: Male preputial separation, failed/delayed
Direct evidence is strong because developmental anti-androgen exposure delays PPS in rats and, in some cases, ventral defects prevent complete separation altogether (Mylchreest et al., 1999; Welsh et al., 2008; Sinclair et al., 2017; Yoshimura et al., 2004, 2005).

Weight of evidence:
KER 1: Antagonism, Androgen receptor → Androgen receptor nuclear transcriptional activity in genital-tubule tissues, reduced
Biological plausibility: High. AR is a ligand-activated nuclear steroid receptor, and antagonists block its transactivation function (Gelmann, 2002; Quigley et al., 1995).
Empirical support: High. Flutamide reduced downstream AR-responsive transcriptional output in GT culture, and DHT reversed the effect (Petiot et al., 2005).
Quantitative understanding: Moderate. The antagonist-dependent suppression is dose-responsive in GT tissue, but the quantitative relationship is not fully parameterized for in vivo extrapolation (Petiot et al., 2005).
KER 2: Androgen receptor nuclear transcriptional activity in genital-tubule tissues, reduced → Fibroblast growth factor 10, fibroblast growth factor receptor 2 isoform IIIb signaling in genital tissue, reduced
Biological plausibility: High. AR-dependent transcription can regulate developmental growth factor signaling, and FGF10/FGFR2-IIIb is a canonical epithelial-mesenchymal signaling pair in genital development (Itoh & Ornitz, 2011; Ohuchi et al., 2000; Petiot et al., 2005).
Empirical support: High. Flutamide caused dose-dependent reduction of Fgfr2-IIIb and Fgf10, and DHT rescued Fgfr2-IIIb expression and normal morphology; an in silico ARE was identified in the Fgfr2 promoter, though direct AR chromatin binding was not shown (Petiot et al., 2005).
Quantitative understanding: Moderate. Dose-response relationships were demonstrated in organ culture, but the quantitative mechanistic threshold between AR activity and FGF pathway output is not fully resolved (Petiot et al., 2005).
KER 3: Fibroblast growth factor 10, fibroblast growth factor receptor 2 isoform IIIb signaling in genital tissue, reduced → Preputial epithelial morphogenesis, disrupted
Biological plausibility: High. FGF10/FGFR2-IIIb controls epithelial proliferation, differentiation, and morphogenesis in multiple organs, including the GT (Harada et al., 2015; Itoh & Ornitz, 2011; Ohuchi et al., 2000).
Empirical support: High. Fgfr2-IIIb-null mice exhibit severe urethral developmental defects, premature arrest of epithelial proliferation, and failed preputial morphogenesis; similar phenotypes occur when Fgf10 signaling is disrupted (Petiot et al., 2005; Revest et al., 2001; Gredler et al., 2015).
Quantitative understanding: Moderate. The genotype-phenotype relationship is strong, but a formal quantitative model linking signaling intensity to morphogenetic severity is not available.
KER 4: Preputial epithelial morphogenesis, disrupted → Male preputial separation, failed/delayed
Biological plausibility: High. PPS requires normal preputial epithelial fusion/canalization and subsequent separation; therefore, disruption of morphogenesis is a direct precursor to delayed or failed PPS (Gairdner, 1949; Sinclair et al., 2017; Yoshimura et al., 2004, 2005).
Empirical support: High. Developmental anti-androgen exposure and morphologic disruption of the preputial region are consistently associated with delayed or failed PPS in rats (Mylchreest et al., 1999; Welsh et al., 2008; Sinclair et al., 2017).
Quantitative understanding: Moderate. PPS timing is readily measured, but the exact quantitative mapping from specific epithelial lesions to day-of-separation shifts remains incompletely defined.

Known modulating factors:
Modulating Factor (MF) | Influence or Outcome | KER(s) involved | Quantitative Understanding
Developmental timing of exposure | Exposure during the masculinization programming window has the greatest impact on genital morphogenesis and PPS | 3705, 3706, 3707, 3708 | Moderate
Dose of AR antagonist | Higher antagonist doses produce greater suppression of AR-dependent transcription and downstream FGF signaling | 3705, 3706 | Moderate
Sex / androgen milieu | Male fetuses/juveniles are more susceptible to the adverse outcome because PPS is androgen-dependent | 3705, 3706, 3707, 3708 | Moderate
Genetic background / strain | Severity of genital malformations and PPS delay varies among rodent strains | 3707, 3708 | Low to moderate
General growth delay / body weight | Non-specific developmental delay can shift PPS timing and confound interpretation | 3708 | Moderate
The main modulating factors are developmental timing, sex-specific androgen milieu, antagonist dose, genetic background, and general growth delay. These factors are most relevant to the AR→FGF signaling and morphogenesis→PPS segments of the pathway, where they influence the magnitude and timing of the downstream phenotype (Mylchreest et al., 1999; Welsh et al., 2008; Sinclair et al., 2017).

Quantitative considerations:
Quantitative understanding is moderate for the early KERs and the AO, and lower for the integrated pathway as a whole. There is clear dose-dependent suppression of Fgfr2-IIIb and Fgf10 by flutamide in GT culture and a clear phenotypic association between developmental anti-androgen exposure and delayed PPS in rats, but a fully parameterized quantitative model linking AR antagonism to PPS timing is not yet available (Petiot et al., 2005; Mylchreest et al., 1999; Welsh et al., 2008). The pathway is therefore more suitable for screening and prioritization than for stand-alone quantitative risk prediction.

Potential applications:
This AOP is well suited for regulatory screening, hazard prioritization, and weight-of-evidence evaluation of anti-androgenic chemicals. It can support grouping and read-across for substances with AR antagonism, assist in interpreting developmental toxicity studies, and help connect in vitro AR assays to in vivo male reproductive developmental outcomes. The pathway is also useful for identifying data gaps when a chemical perturbs AR signaling but has not yet been tested for GT or PPS endpoints. Application to human risk assessment should remain cautious because the strongest evidence derives from rodent systems and because human external genital development differs in timing and anatomy (Kim et al., 2002; Beleza-Meireles et al., 2007; Carmichael et al., 2013; Sharpe, 2020).

References:
Beleza-Meireles, A., Lundberg, F., Lagerstedt, K., & others. (2007). FGFR2, FGF8, FGF10 and BMP7 as candidate genes for hypospadias. European Journal of Human Genetics, 15(4), 405–410. https://doi.org/10.1038/sj.ejhg.5201777
Carmichael, S. L., Ma, C., Choudhry, S., Lammer, E. J., Witte, J. S., & Shaw, G. M. (2013). Hypospadias and genes related to genital tubercle and early urethral development. Journal of Urology, 190(5), 1884–1892. https://doi.org/10.1016/j.juro.2013.05.061
Furutani, T., Watanabe, T., Tanimoto, K., Hashimoto, T., Koutoku, H., Kudoh, M., Shimizu, Y., Kato, S., & Shikama, H. (2002). Stabilization of androgen receptor protein is induced by agonist, not by antagonists. Biochemical and Biophysical Research Communications, 294, 779–784.
Gelmann, E. P. (2002). Molecular biology of the androgen receptor. Journal of Clinical Oncology, 20(13), 3001–3015. https://doi.org/10.1200/JCO.2002.10.018
Gredler, M. L., Seifert, A. W., & Cohn, M. J. (2015). Tissue-specific roles of Fgfr2 in development of the external genitalia. Development, 142(12), 2203–2212. https://doi.org/10.1242/dev.119891
Haid, B., Pechriggl, E., Nägele, F., et al. (2020). FGF8, FGF10 and FGF receptor 2 in foreskin of children with hypospadias: An analysis of immunohistochemical expression patterns and gene transcription. Journal of Pediatric Urology, 16(1), 41.e1–41.e10. https://doi.org/10.1016/j.jpurol.2019.10.007
Harada, M., Omori, A., Nakahara, C., Nakagata, N., Akita, K., & Yamada, G. (2015). Tissue-specific roles of FGF signaling in external genitalia development. Developmental Dynamics, 244(6), 759–773. https://doi.org/10.1002/dvdy.24277
Itoh, N., & Ornitz, D. M. (2011). Fibroblast growth factors: From molecular evolution to roles in development, metabolism and disease. Journal of Biochemistry, 149(2), 121–130.
Kim, K. S., Liu, W., Cunha, G. R., Russell, D. W., Huang, H., Shapiro, E., & Baskin, L. S. (2002). Expression of the androgen receptor and 5α-reductase type 2 in the developing human fetal penis and urethra. Cell and Tissue Research, 307(2), 145–153.
Mylchreest, E., Sar, M., Wallace, D. G., & Foster, P. M. D. (1999). Fetal testosterone insufficiency causes reproductive tract abnormalities in male rats. Toxicological Sciences, 52(1), 116–127.
Ohuchi, H., Hori, Y., Yamasaki, M., Harada, H., Sekine, K., Kato, S., & Itoh, N. (2000). FGF10 acts as a major ligand for FGF receptor 2 IIIb in mouse multi-organ development. Biochemical and Biophysical Research Communications, 277(3), 643–649. https://doi.org/10.1006/bbrc.2000.3721
Petiot, A., Perriton, C. L., Dickson, C., & Cohn, M. J. (2005). Development of the mammalian urethra is controlled by Fgfr2-IIIb. Development, 132(10), 2441–2450. https://doi.org/10.1242/dev.01778
Quigley, C. A., De Bellis, A., Marschke, K. B., el-Awady, M. K., Wilson, E. M., & French, F. S. (1995). Androgen receptor defects: Historical, clinical, and molecular perspectives. Endocrine Reviews, 16(3), 271–321. https://doi.org/10.1210/edrv-16-3-271
Revest, J. M., Spencer-Dene, B., Kerr, K., De Moerlooze, L., Rosewell, I., & Dickson, C. (2001). Fibroblast growth factor receptor 2-IIIb acts upstream of Shh and Fgf4 and is required for limb bud maintenance but not for the induction of Fgf8, Fgf10, Msx1, or Bmp4. Developmental Biology, 231(1), 47–62. https://doi.org/10.1006/dbio.2000.0144
Seifert, A. W., Harfe, B. D., & Cohn, M. J. (2008). Cell lineage analysis demonstrates an endodermal origin of the distal urethra and perineum. Developmental Biology, 318(1), 143–152. https://doi.org/10.1016/j.ydbio.2008.03.017
Sharpe, R. M. (2020). Androgens and the masculinization programming window: Human-rodent differences. Biochemical Society Transactions, 48(4), 1725–1735. https://doi.org/10.1042/BST20200200
Sinclair, A. W., Cao, M., Pask, A., Baskin, L. S., & Cunha, G. R. (2017). Flutamide-induced hypospadias in rats: A critical assessment. Differentiation, 94, 37–57. https://doi.org/10.1016/j.diff.2016.12.001
Welsh, M., Saunders, P. T. K., Fisken, M., Scott, H. M., Hutchison, G. R., Smith, L. B., & Sharpe, R. M. (2008). Identification in rats of a programming window for reproductive tract masculinization, disruption of which leads to hypospadias and cryptorchidism. The Journal of Clinical Investigation, 118(4), 1479–1490. https://doi.org/10.1172/JCI34241